Automatic matches of the figure's words to Homo sapiens gene names (unchecked): UTRN, DENR, ERVW-4, APRT, MFAP1, BPIFA4P

Caption: Impairment of substrate channeling from the gap-filling DNA synthesis to the ligation steps in the BER pathway
Paper: Oxidant and environmental toxicant-induced effects compromise DNA ligation during base excision DNA repair. Melike çağlayan, et al. DNA Repair (Amst). ;35:85-89. PMC4651769, F3
Pathway figure: Impairment of substrate channeling from the gap-filling DNA synthesis to the ligation steps in the BER pathway
